Text mining of the figure suggests these Mus musculus genes: cy, Sta, ag

Caption: (A) The diagrams represent the different methods of IL-15 production. Green represents downregulation of pertinent molecules, red represents upregulation of pertinent molecules. WNV induces upregulation of the production of IL-15. (B) Red represents upregulation of gene expression, green represents down-regulation of gene expression. The JAK/STAT portion of the pathway is upregulated during viral infection, demonstrating an innate immune response. However, the SOCS3 molecule is also upregulated, indicating that infection with the virus may lead to subsequent suppression of the JAK/STAT pathway and evasion of the innate immune response. This network was generated through the use of IPA (Ingenuity Systems, www.ingenuity.com).
Paper: Gene Expression Analysis in the Thalamus and Cerebrum of Horses Experimentally Infected with West Nile Virus. Melissa A. Bourgeois, et al. PLoS One. 2011;6(10):e24371. PMC3186766, F4
Pathway figure: Gene Expression Analysis in the Thalamus and Cerebrum of Horses Experimentally Infected with West Nile Virus.
